Hypothesized nucleus accumbens neuroimmune-glutamate interactions in addiction
Interactions of neuroimmune signaling and glutamate plasticity in addiction. Cassandra D. Gipson, et al. J Neuroinflammation. 2021;18:56. PMC7897396, F1

Hypothesized nucleus accumbens neuroimmune-glutamate interactions in addiction. Drugs of abuse (1) activate TLRs, which (2) triggers the NF-κB signaling pathway within microglial cells through activation of P38, which is expressed in activated microglia. Microglia then release pro-inflammatory cytokines such as TNFα and IL-1β. These cytokines then (3) bind to their receptors (TNFR, IL-1βR) on astroglia, which activates NF-κB through JNK pathways. Specifically, binding of these cytokines leads to activation of the IKK, c-Jun N-terminal kinase (JNK), and p38 MAPK, which leads to activation of the transcription factor NF-κB. This then leads to (4) repression of GLT-1 transcription and ultimately downregulation of the GLT-1 transporter, as TNFα negatively regulates EAAT2 transcription. Downregulation of GLT-1 protein results in an inability of astroglia to clear excess glutamate from the synapse during reinstated drug seeking (5). Following exposure to drug-associated cues, (6) glutamate release from cortical afferents into the nucleus accumbens is potentiated, leading to (7) activation of ionotropic glutamate receptors (e.g., AMPA, NMDA), rapid, transient post-synaptic plasticity, and relapse. In females, estrogen receptors (ERs) are located on various cell types including microglia and astroglia, and can directly inhibit NF-κB. TLR = toll-like receptor; P38 = p38 mitogen-activated protein kinase (MAPK); NF-κB = nuclear factor-kappa B; TNFα = tumor necrosis factor alpha; IL = interleukin; GLT-1 = glutamate transporter-1

Text mining of the figure suggests these Homo sapiens genes: TLR1, TLR2, TLR3, TLR4, TLR5, TLR6, TLR7, TLR8, TLR9, TLR10, SLC1A2, NFKB1, RELA, RELB, REL, NFKB2, CRK, MAPK14, MAPK1, AIMP2, GRAP2, AHSA1, POLDIP2, MAPK11, MAPK12, MAPK13, LRRC15, TNF, MAPK8, MAPK9, MAPK10, IL1B
